A biosynthetic gene cluster
Organism: Arabidopsis thaliana (NCBI taxon 3702)
Biosynthetic class: terpene
Locus: CP002686.1, positions 4863613-4887487
Annotation: completeness unknown, quality questionable.

Genes, in cluster order
- AT3G14490 (AEE75532.1): Terpenoid cyclases/Protein prenyltransferases superfamily protein. predicted role: biosynthetic; domains Terpene_synth, Terpene_synth_C
- AT3G14510 (AEE75533.1): Polyprenyl synthetase family protein. predicted role: biosynthetic, additional
- AT3G14520 (AEE75534.1): Terpenoid cyclases/Protein prenyltransferases superfamily protein. predicted role: biosynthetic; domains Terpene_synth, Terpene_synth_C
- AT3G14530 (AEE75535.1): Terpenoid synthases superfamily protein. predicted role: biosynthetic, additional
- AT3G14540 (AEE75536.1): Terpenoid cyclases/Protein prenyltransferases superfamily protein. predicted role: biosynthetic; domains Terpene_synth, Terpene_synth_C
- AT3G14540_rename1 (ANM63377.1): Terpenoid cyclases/Protein prenyltransferases superfamily protein. predicted role: biosynthetic; domains Terpene_synth, Terpene_synth_C
- GGPS3 (AT3G14550, ANM64718.1): geranylgeranyl pyrophosphate synthase 3. predicted role: biosynthetic, additional

References: PMID 28673978

This cluster makes retigeranin, arathanatriene (MIBiG BGC0001756).

Compounds
- retigeranin
- arathanatriene